Signaling events mediated by TCPTP
Signed pathway graph from NCI-PID. Organism: Homo sapiens.
Genes (28): ATR, CREBBP, CSF1, CSF1R, EGF, EGFR, EIF2A, EIF2AK2, GAB1, GRB2, JAK1, JAK3, KPNA2, KPNB1, LMAN1, PDGFRB, PIAS1, PTPN1, PTPN2, RAB4A, SOS1, SRC, STAT1, STAT3, STAT5A, STAT5B, STAT6, VEGFA

- EIF2AK2 activates or gives rise to (+) TCPTP p45; EIF2A
- EIF2A activates or gives rise to (+) STAT1 (dimer)
- G1 phase of mitotic cell cycle activates transcription of (+) PTPN2; TCPTP p45
- GRB2/SOS1 is a complex of SHC/GRB2/SOS1
- response to stress activates or gives rise to (+) TCPTP p45
- response to stress promotes (+) positive regulation of S phase of mitotic cell cycle (process)
- ATR promotes (+) positive regulation of S phase of mitotic cell cycle (process)
- CREBBP activates or gives rise to (+) STAT1 (dimer)
- H2O2 activates or gives rise to (+) TCPTP p45
- KPNA2 activates or gives rise to (+) TCPTP p45
- KPNB1 activates or gives rise to (+) TCPTP p45
- LMAN1 activates or gives rise to (+) PTPN2
- PTPN1 activates or gives rise to (+) Insulin Receptor/Insulin
- RAB4A/GTP promotes (+) receptor recycling (process)
- fibronectin binding activates or gives rise to (+) EGFR/EGFR
- SRC suppresses (-) positive regulation of S phase of mitotic cell cycle (process); G1/S transition of mitotic cell cycle (process); MAPKKK cascade (process)
- STAT1 (dimer) activates or gives rise to (+) STAT1 (dimer)
- alpha1/beta1 Integrin/TCPTP p45 is a complex of collagen binding, receptor clustering, TCPTP p45, alpha1/beta1 Integrin
- alpha1/beta1 Integrin/TCPTP p45 activates or gives rise to (+) EGFR/EGFR/EGF/EGF; VEGFR2 homodimer/VEGFA homodimer
- VEGFR2 homodimer/VEGFA homodimer activates or gives rise to (+) VEGFR2 homodimer/VEGFA homodimer
- VEGFR2 homodimer/VEGFA homodimer promotes (+) receptor internalization (process)
- EGFR/EGFR/EGF/EGF activates or gives rise to (+) EGFR/EGFR/EGF/EGF
- CSF1/CSF1R activates or gives rise to (+) CSF1/CSF1R
- CSF1/CSF1R suppresses (-) macrophage differentiation (process)
- EGFR/EGFR activates or gives rise to (+) PI3K Class IA family
- EGFR/EGFR inhibits (-) PI3K Class IA family
- EGFR/EGFR/EGF/EGF/GRB2/GAB1 activates or gives rise to (+) PI3K Class IA family; EGFR/EGFR/EGF/EGF/GRB2/GAB1
- EGFR/EGFR/EGF/EGF/GRB2/GAB1 inhibits (-) PI3K Class IA family
- HGF(dimer)/MET(dimer) activates or gives rise to (+) TCPTP p45; HGF(dimer)/MET(dimer)
- TCPTP p45 activates or gives rise to (+) STAT6 (dimer); PDGFB-D/PDGFRB; HGF(dimer)/MET(dimer); STAT5B (dimer); EGFR/EGFR/EGF/EGF/GRB2/GAB1; CSF1/CSF1R; STAT3 (dimer); Insulin Receptor/Insulin; STAT1 (dimer); STAT5A (dimer); EGFR/EGFR; JAK1; JAK3; SRC
- TCPTP p45 inhibits (-) Insulin Receptor/Insulin
- TCPTP p45 promotes (+) regulation of gluconeogenesis (process)
- JAK1 activates or gives rise to (+) STAT3
- STAT1 (dimer)/PIAS1 is a complex of PIAS1, TCPTP p45, STAT1 (dimer)
- STAT1 (dimer)/TCPTP p45 is a complex of PIAS1, TCPTP p45, STAT1 (dimer)
- STAT5A (dimer) activates or gives rise to (+) STAT5A (dimer)
- Insulin Receptor/Insulin activates or gives rise to (+) TCPTP p45; Insulin Receptor/Insulin
- STAT3 (dimer) activates or gives rise to (+) STAT3 (dimer)
- STAT3 (dimer) suppresses (-) positive regulation of S phase of mitotic cell cycle (process)
- p52 SHC is released or formed from TCPTP p45, SHC/GRB2/SOS1
- STAT5B (dimer) activates or gives rise to (+) STAT5B (dimer)
- PDGFB-D/PDGFRB activates or gives rise to (+) PDGFB-D/PDGFRB
- PDGFB-D/PDGFRB promotes (+) receptor recycling (process)
- STAT6 (dimer) activates or gives rise to (+) STAT6 (dimer)